DHCR7: innate immunity interactions
Curated in InnateDB. Organism: Homo sapiens.

- FADS1 interacts with DHCR7 (physical association). affinity chromatography technology, PMID 17353931; anti tag coimmunoprecipitation, epithelial cell, embryonic kidney cell line, PMID 17353931